Pathway figure: Whole genome sequencing of a novel, dichloromethane-fermenting Peptococcaceae from an enrichment culture
Paper: Whole genome sequencing of a novel, dichloromethane-fermenting Peptococcaceae from an enrichment culture. Sophie I. Holland, et al. PeerJ. 2019;7:e7775. PMC6778437, F6

Caption: The known substrate DCM is proposed to be transformed via the Wood-Ljungdahl pathway (left). The genome also suggests that DCMF may be able to utilize one or more of: tri-, di- and monomethylamine, glycine betaine, dimethylglycine, and sarcosine (right). Both sides of the model are predicted to produce acetyl compounds that can be transformed into pyruvate, linking them with the central carbon metabolism of the cell. Enzymes are written in italics. Gene loci for each enzyme are listed in . Abbreviations: ACS, acetyl CoA synthase; BCCT, betaine/choline/carnitine transporter; DCM, dichloromethane; DMA, dimethylamine; DMG, dimethylglycine; (CH3)CFSP, (methyl) Co(I) corrinoid iron-sulfur protein; CH ≡THF, 5,10-methenyl-tetrahydrofolate; CH2 = THF, 5,10-methylene-tetrahydrofolate; CH3-THF, 5-methyl-tetrahydrofolate; CHO-THF, formyl-tetrahydrofolate; CODH, carbon monoxide dehydrogenase; Fd, ferredoxin; FolD, bifunctional 5,10-methylene-tetrahydrofolate dehydrogenase/5,10-methylene-tetrahydrofolate cyclohydrolase; MMA, monomethylamine; MT, methyltransferase; MTR, 5,10-methylene-tetrahydrofolate reductase; ox, oxidized; PFL, pyruvate formate lyase; PFOR, pyruvate-ferredoxin oxidoreductase; red, reduced; THF, tetrahydrofolate; TMA, trimethylamine; Tr, thioredoxin.
